Caption: A model of the regulatory pathway that governs moenomycin biosynthesis in S. ghanaensis.
Paper: Pleiotropic regulatory genes bldA, adpA and absB are implicated in production of phosphoglycolipid antibiotic moenomycin. Roman Makitrynskyy, et al. Open Biol. 2013 Oct;3(10):130121. PMC3814723, F9
Pathway figure: A model of the regulatory pathway that governs moenomycin biosynthesis in S
